# KAT2A
Type: protein
Organism: Homo sapiens
Identifier: Q92830
Protein name: Histone acetyltransferase KAT2A

Targets:
- KAT2A up-regulates the quantity of SLC44A2 (indirect). PMID 21367571
- KAT2A down-regulates the activity of H3-2 by acetylation at Lys10, Lys15; acting in SAGA complex. PMID 34811519
- KAT2A down-regulates the activity of H3-3A by acetylation at Lys10, Lys15; acting in SAGA complex. PMID 34811519
- KAT2A down-regulates the activity of H3-4 by acetylation at Lys15, Lys10; acting in SAGA complex. PMID 34811519
- KAT2A down-regulates the activity of H3-5 by acetylation at Lys10, Lys15; acting in SAGA complex. PMID 34811519
- KAT2A down-regulates the activity of H3C1 by acetylation at Lys10, Lys15; acting in SAGA complex. PMID 34811519
- KAT2A down-regulates the activity of H3C15 by acetylation at Lys15, Lys10; acting in SAGA complex. PMID 34811519
- KAT2A down-regulates the activity of H3Y1 by acetylation at Lys10; acting in SAGA complex. PMID 34811519
- KAT2A down-regulates the activity of H3Y2 by acetylation at Lys10; acting in SAGA complex. PMID 34811519
- KAT2A down-regulates the activity of Histone H3 (protein family) by acetylation; acting in SAGA complex. PMID 34811519
- KAT2A down-regulates the activity of PLCG1 by acetylation. PMID 24870244
- KAT2A up-regulates SMAD2 by binding; acting in P300/PCAF. PMID 15009097
- KAT2A up-regulates SMAD3 by binding; acting in P300/PCAF. PMID 15009097
- KAT2A is a component of SAGA complex (complex). PMID 34811519